Pyridoxine 5'-phosphate biosynthesis in Campylobacter lari (strain RM2100 / D67 / ATCC BAA-1060)

Class: Cofactor biosynthesis

Sub-pathway: pyridoxine 5'-phosphate from D-erythrose 4-phosphate
Step 3 of 5: Phosphoserine aminotransferase, gene serC (Cla_1350), UniProt B9KDM7, EC 2.6.1.52
  O-phospho-L-serine + 2-oxoglutarate = 3-phosphooxypyruvate + L-glutamate [RHEA:14329]
  4-(phosphooxy)-L-threonine + 2-oxoglutarate = (R)-3-hydroxy-2-oxo-4-phosphooxybutanoate + L-glutamate [RHEA:16573]
  Cofactors: pyridoxal 5'-phosphate
  Location: Cytoplasm
  Function: Catalyzes the reversible conversion of 3-phosphohydroxypyruvate to phosphoserine and of 3-hydroxy-2-oxo-4-phosphonooxybutanoate to phosphohydroxythreonine.
  Evidence for the pathway: by sequence model
Step 5 of 5: Pyridoxine 5'-phosphate synthase, gene pdxJ (Cla_0931), UniProt B9KCG6, EC 2.6.99.2
  3-amino-2-oxopropyl phosphate + 1-deoxy-D-xylulose 5-phosphate = pyridoxine 5'-phosphate + phosphate + 2 H2O + H(+) [RHEA:15265]
  Location: Cytoplasm
  Function: Catalyzes the complicated ring closure reaction between the two acyclic compounds 1-deoxy-D-xylulose-5-phosphate (DXP) and 3-amino-2-oxopropyl phosphate (1-amino-acetone-3-phosphate or AAP) to form pyridoxine 5'-phosphate (PNP) and inorganic phosphate.
  Evidence for the pathway: by sequence model
